Increased, prolactin secretion
Key event 1084, AOP-Wiki

Level of organisation: Tissue
Component: process prolactin secretion (GO:0070459), object prolactin (PR:000013246), action increased
Upstream events: Decreased, Dopaminergic activity
Downstream events: Increased, hyperplasia (mammary gland)

Part of:
- Anti-dopaminergic activity leading to mammary adenomas and carcinomas in the SD rat (AOP 170, as key event)